PCNPP3 (Homo sapiens): relations recorded in Comparative Toxicogenomics Database

PCNPP3 is affected by S-(1,2-dichlorovinyl)-L-cysteine [PMID 35811015]; lipopolysaccharide [PMID 35811015].